RNMTL1: innate immunity interactions
Curated in InnateDB. Organism: Homo sapiens.

APP interacts with RNMTL1 (physical association). protein array, PMID 21832049